Pathway: dimethylallyl diphosphate biosynthesis
Organism: Francisella tularensis subsp. holarctica (strain FTNF002-00 / FTA)

Class: Isoprenoid biosynthesis

Sub-pathway: dimethylallyl diphosphate from (2E)-4-hydroxy-3-methylbutenyl diphosphate
Step 1 of 1: 4-hydroxy-3-methylbut-2-enyl diphosphate reductase, gene ispH (FTA_0348), UniProt A7NA22, EC 1.17.7.4
  isopentenyl diphosphate + 2 oxidized [2Fe-2S]-[ferredoxin] + H2O = (2E)-4-hydroxy-3-methylbut-2-enyl diphosphate + 2 reduced [2Fe-2S]-[ferredoxin] + 2 H(+) [RHEA:24488]
  dimethylallyl diphosphate + 2 oxidized [2Fe-2S]-[ferredoxin] + H2O = (2E)-4-hydroxy-3-methylbut-2-enyl diphosphate + 2 reduced [2Fe-2S]-[ferredoxin] + 2 H(+) [RHEA:24825]
  Cofactors: [4Fe-4S] cluster
  Function: Catalyzes the conversion of 1-hydroxy-2-methyl-2-(E)-butenyl 4-diphosphate (HMBPP) into a mixture of isopentenyl diphosphate (IPP) and dimethylallyl diphosphate (DMAPP). Acts in the terminal step of the DOXP/MEP pathway for isoprenoid precursor biosynthesis.
  Evidence for the pathway: by sequence model
